Proposed carbon cycle metabolic pathways at different temperatures (a) Three major methanogenic pathways (b), nitrogen cycle pathway (c) Mental analysis of KO abundance related to C, N, P, and S cycle (d)
Anaerobic Digestion of High-Solid Chicken Manure (CM) at Different Temperature: Intestinal Microbiome Efficiency, Inhibition, and Microbial Community Evolution. Xujing Chen, et al. Microorganisms. 2025 Apr;13(4). PMC12029704, F7

Proposed carbon cycle metabolic pathways at different temperatures (a) Three major methanogenic pathways (b), nitrogen cycle pathway (c) Mental analysis of KO abundance related to C, N, P, and S cycle (d). * represents p < 0.05, ** represents p < 0.01, *** represents p < 0.001
